Ligand: fibroblast growth factor 8 (FGF8)
Organism: Homo sapiens

Receptors in cell-cell communication lists:
FGFR1-4: listed by Kirouac 2010